Caption: Microbe-mediated signaling mechanisms comprising of systemic acquired resistance (SAR) and induced systemic resistance (ISR) co-linked with plant defense system with the aid of signaling molecules. Beneficial microbes activate ISR that further activates ET, the SA/JA signaling pathway where pathogens stimulate SA levels and trigger SAR. The signaling cascade for immunity against stressors also activates the downstream signaling cascade by which effector proteins are detected by NLRs in order to activate MAPKs that generate ROS through genetic reprogramming for further activation of ETI. Moreover, plants also trigger defense processes to counteract stresses by MAMPs with the aid of PRR receptors in order to activate MAPKs for ROS generation by genetic reprogramming for further activation of PTI. SA, salicylic acid; JA, jasmonic acid; ET, ethylene; PR, pathogenesis; MAMPs, microbe-assisted molecular patterns; NLRs, nucleotide-binding leucine-enriched repeat receptors; MAPKs, mitogen-activated protein kinases; ROS, reactive oxygen species; PRR, pattern-recognition receptors; ETI, effector-triggered immunity; PTI, pattern-triggered immunity.
Paper: Phytomicrobiome communications: Novel implications for stress resistance in plants. Kanika Khanna, et al. Front Microbiol. 2022;13:912701. PMC9583171, F6
Pathway figure: Phytomicrobiome communications: Novel implications for stress resistance in plants
